# Retrotranslocation complex

Organism: Homo sapiens
Source: CORUM
Cell line: HeLa cells; HEK 293T cells
Purification: coimmunoprecipitation
Reference: PMID 16186510

Subunits (3):
- DERL1 (derlin 1): Derlin-1
- GEMIN4 (gem nuclear organelle associated protein 4): Gem-associated protein 4
- SYVN1 (synoviolin 1): E3 ubiquitin-protein ligase synoviolin

Functions: protein transport; protein transporter activity
